Signalling to RAS
Signed pathway graph from Reactome. Organism: Homo sapiens.

- GTP activates or gives rise to (+) p21 RAS:GTP; GDP
- p21 RAS:GDP activates or gives rise to (+) p21 RAS:GTP; GDP
- GRB2:SOS:Phospho-SHC is a complex of SHC1, GRB2:SOS
- GRB2:SOS:Phospho-SHC activates or gives rise to (+) GDP
- Activated TrkA receptor complex activates or gives rise to (+) Activated TrkA receptor complex:Shc complex
- Activated TrkA receptor complex:Shc complex activates or gives rise to (+) Activated TrkA receptor complex:Phosphorylated Shc complex
- Activated TrkA receptor complex:Phosphorylated Shc complex activates or gives rise to (+) Activated TrkA receptor complex

Genes (2): GRB2, SHC1